A biochemical reaction

[Equation]
alpha-Cryptoxanthin + 2 Reduced ferredoxin + H+ + Oxygen <=> Lutein + 2 Oxidized ferredoxin + H2O

[Compounds]
H2O (C00001, H2O)
Oxygen (C00007, O2)
H+ (C00080, H)
Reduced ferredoxin (C00138)
Oxidized ferredoxin (C00139)
Lutein (C08601, C40H56O2)
alpha-Cryptoxanthin (C15981, C40H56O)

[Substrate-product pairs]
Lutein / alpha-Cryptoxanthin (RC00478)

[Pathways]
Carotenoid biosynthesis (map00906)

This reaction is alpha-cryptoxanthin,reduced ferredoxin [iron-sulfur] cluster:oxygen 3-oxidoreductase.
KEGG reaction R07851

[Enzymes]
beta-carotene 3-hydroxylase (EC 1.14.15.24)

[Orthologs]
beta-carotene 3-hydroxylase (crtZ, K15746): Arabidopsis BETA-OHASE_1, BETA-OHASE_2

[Comment]
beta-carotene hydroxylase(crtR-b)
